Reaction: phosphorylated PhoQ cytoplasmic domain (MNXM1137393) + ADP (MNXM40333) = PhoQ cytoplasmic domain (MNXM1137394) + ATP (MNXM3)
Not balanced or not checked.

The same reaction in each source database:
- SABIO-RK: ATP + PhoQ cytoplasmic domain = ADP + phosphorylated PhoQ cytoplasmic domain

Names: histidine kinase
EC numbers: 2.7.13.3 (histidine kinase)
Source identifiers: SABIO-RK 15684
MetaNetX MNXR195082
